Organism: Homo sapiens
Source: DisGeNet, disease

Members (5):
MC2R, MRAP, NNT, STAR, TXNRD2

Category: Familial Glucocorticoid Deficiency Type 1